# NECTIN4
Organism: Homo sapiens
Protein name: Nectin-4

Ligands in cell-cell communication lists:
- NECTIN1 (Nectin-1): listed by CellCall (via LIANA), CellChatDB (via LIANA), CellChatDB v2, CellPhoneDB (via LIANA), CellPhoneDB v5, Cellinker (via LIANA), ConnectomeDB2025, HPMR (via LIANA), LIANA consensus, NicheNet v1, NicheNet v2, connectomeDB2020; NECTIN signalling; cell-cell contact; Adhesion by Nectin; adhesion-adhesion; plasma membrane; secreted ligand; predicted; PMID 23027581, 22902367, 11544254, 12011057
- AFDN (Afadin): listed by CellTalkDB, Cellinker (via LIANA), OmniPath ligrecextra, connectomeDB2020; plasma membrane ligand; PMID 25926640, 11544254, 15811349
- NECTIN2 (Nectin-2): listed by CellCall (via LIANA), Cellinker (via LIANA), NicheNet v1, NicheNet v2; predicted
- PAPLN (Papilin): listed by LRdb, NicheNet v2, OmniPath ligrecextra
- CD34 (Hematopoietic progenitor cell antigen CD34): listed by Cellinker (via LIANA), NicheNet v2
- GUCY2D (Retinal guanylyl cyclase 1): listed by Cellinker (via LIANA), NicheNet v2
- PVR (Poliovirus receptor): listed by Cellinker (via LIANA), NicheNet v2
- TIGIT (T-cell immunoreceptor with Ig and ITIM domains): listed by NicheNet v1, NicheNet v2; most lists have ligand and receptor the other way round; predicted
- MLLT4: listed by LRdb
- NECTIN4 (Nectin-4): listed by connectomeDB2020; plasma membrane; secreted ligand; PMID 11544254